0-importe aa met in Piscirickettsia salmonis
Subsystem of Fuentealb2016 - Genome-scale metabolic reconstruction (iPF215) of Piscirickettsia salmonis LF-89 (BioModels MODEL1610250000), a genome-scale metabolic model of Piscirickettsia salmonis. It holds 1 reaction.

1. L-methionine
   L-Methionine -> L-Methionine (cpd00060_c0_c)  (cytoplasm)